STK40: pathway-derived functional interactions
Reactome functional interaction network. Organism: Homo sapiens.

- STK40 is acted on by [expression control] FOS, JUN.